Zng1p is a GTPase with zinc chaperone activity that activates methionine aminopeptidase Map1p during Zn limitation
Organism: Saccharomyces cerevisiae S288C
Type: Gene Ontology causal activity model

Activities:
1. zinc chaperone activity, enabled by ZNG1 [direct assay: PMID 35584675]
   input: MAP1 [PMID 35584675]
   part of: protein maturation (part of cellular response to zinc ion starvation) [PMID 35584675]

2. enzyme activator activity, enabled by ZNG1 [direct assay: PMID 35584675]
   input: MAP1 [PMID 35584675]

3. GTPase activity, enabled by ZNG1 [direct assay: PMID 35584675]

Gene products: MAP1, ZNG1